Pathway figure: Translocator Protein 18 kDa (TSPO) as a Novel Therapeutic Target for Chronic Pain
Paper: Translocator Protein 18 kDa (TSPO) as a Novel Therapeutic Target for Chronic Pain. Jie Liu, et al. Neural Plast. 2022;2022:8057854. PMC9444456, F2
Possible Homo sapiens genes, matched automatically to the figure's text: TSPO, TNF, CXCR2, CXCL1, BDNF
Possible Mus musculus genes, matched automatically to the figure's text: Tspo, Tnf, Cxcr2, Cxcl1, Bdnf

Caption: Molecular mechanisms by which TSPO and its ligands inhibit chronic pain induced by peripheral nerve injury. (a, b) TSPO and its ligands inhibit microglia and astrocytes to secrete inflammatory factors TNF-α, IL-1β, and IL-6. These inflammatory factors can cause neuroinflammation leading to chronic pain. (c) TSPO and its ligands inhibit CXCL1-CXCR2-dependent astrocyte-to-neuron signaling and central sensitization. (d) TSPO and its ligands inhibit the expression of the p-ERK1/2 signaling pathway and its downstream BDNF in DRG. BDNF is synthesized in DRG causing chronic pain by regulating neurotransmitter production. TNF-α: tumor necrosis factor-α; IL-1β: interleukin-1β; IL-6: interleukin-6; CXCL1: chemokine CXC motif ligand 1; CXCR2: chemokine CXC motif receptor 2; p-ERK1/2: phospho-extracellular signal-regulated kinase 1/2; BDNF: brain-derived neurotrophic factor; DRG: dorsal root ganglion.
